Proposed function of HadD in the mycolic acid biosynthesis pathway in M
HadD, a novel fatty acid synthase type II protein, is essential for alpha- and epoxy-mycolic acid biosynthesis and mycobacterial fitness. Cyril Lefebvre, et al. Sci Rep. 2018;8:6034. PMC5902629, F7

Proposed function of HadD in the mycolic acid biosynthesis pathway in M. smegmatis. The biosynthesis process of the meromycolic chain starts from the methyl-terminal end. After a first set of FAS-II elongation cycles, the possible dehydratation-isomerization of a C20-C22 3-hydroxyacyl-AcpM intermediate would allow the introduction of the future distal cis double bond (Fig. ) in the meromycolic chains. After a second set of FAS-II elongation cycles, a Claisen-type condensation of the resulting short α′-meromycoloyl chains with a carboxy-C22/C24 fatty acyl-CoA by Pks13 enzyme, followed by transfer onto trehalose (Tre) and reduction, generates the trehalose α′-MA esters. A second possible dehydratation-isomerization of the α′-meromycoloyl chains would introduce the future proximal cis double bond (Fig. ). After a third set of FAS-II elongation cycles including (3R)-hydroxyacyl-AcpM dehydratation steps, the condensation of the resulting long α-meromycoloyl chains with a carboxy-C22/C24 fatty acyl-CoA generates the trehalose α-MA esters. Finally, methyl transfer and oxidation reactions allow the biosynthesis of the epoxy-MA esters. HadD would catalyze either the dehydratation-isomerization or the dehydratation reactions during the synthesis of the third meromycolic segment (orange frame) (see also Fig. ). The total carbon number of the different acyl chains are mentioned.
